Caption: Salient features of vit C-induced dormancy. (1) Response to hypoxic stress. Scavenging O2 by vit C induces the DevR regulon through DevS and DosT, including chaperone HspX, DNA repair protein NrdZ, hibernation promoting factors (Hpf; Rv1738 and Rv0079) and triacylglycerol synthase (Tgs1). Tgs1 (and other Tgs) activity induces the accumulation of TAGs, which is utilized as a fuel during vit C-induced dormancy and re-growth through lipases and eventually generates acetyl-CoA that enters the TCA cycle. The enhanced expression and activity of Fe-S cluster containing enzyme aconitase (Acn) and isocitrate lyase (Icl) with concomitantly lowered expression and activity of isocitrate dehydrogenase (Idh) indicate the preferable usage of the glyoxylate pathway for metabolism. (2) Response to reductive stress. The reducing equivalents accumulated from a slowdown of growth processes are a stimulus for the redox regulator WhiB3 that activates lipid anabolic processes which serves as a reductive sink. The expression of mycothiol (MSH) and ergothioniene (EGT) redox buffers-synthesizing and reducing enzymes is also up-regulated. (3) Drug tolerance. Bacterial tolerance to INH, RIF and STR is mediated by the accumulation of TAGs, enhanced activity of efflux pumps and Icl, reduced availability of targets to drugs, and possibly through toxin-antitoxin (TA) systems. (4) Increased susceptibility to PZA. Vit C induces the expression of pncA (PZase) and acidifies the medium to pH 5.5. The enhanced conversion of PZA to active POA, and subsequent formation of HPOA reduces the membrane potential. Increased susceptibility is attributed to membrane potential-lowering and dormancy-inducing properties of vit C. (5) Protective response of Mtb to oxidative stress. Vit C-mediated Fenton reaction leads to the formation of ROS that can affect the vital cellular components including DNA, protein, iron-sulfur (4Fe-4S) clusters and lipids. The enzymatic degradation of ROS by catalase-peroxidase (KatG), superoxide dismutase and alkyl hydroperoxidase (AhpC complex), Fe2+ efflux as well as chemical quenching of ROS by vit C effectively neutralizes oxidative stress. Further protection by DNA binding and repair proteins GroEL1 and NrdZ, respectively, protein refolding by chaperones and repair of iron-sulfur clusters provides molecular basis of cell adaptation to oxidative stress.
Paper: Multifaceted remodeling by vitamin C boosts sensitivity of Mycobacterium tuberculosis subpopulations to combination treatment by anti-tubercular drugs. Kriti Sikri, et al. Redox Biol. 2018 May;15:452-466. PMC5975079, F7
Pathway figure: Salient features of vit C-induced dormancy
